Target: ZNF417
Organism: Homo sapiens
Identifier: Q8TAU3
Protein name: Zinc finger protein 417

Regulation collected from pathway and interaction resources:
- Transcription factors without a cited paper, each regulates transcription of ZNF417: STAT1 [KEGG, PAZAR, DoRothEA confidence A]
- Binding partners, no direction known: ADAMTSL4 [HuRI, IntAct; PMID 25416956, 32296183]; BEGAIN [HPRD, HuRI, IntAct, SPIKE; PMID 16189514, 32296183]; CCDC85B [HPRD, SPIKE; PMID 16189514]; CCNDBP1 [HuRI, IntAct; PMID 21516116, 32296183]; CEP70 [HuRI, IntAct; PMID 25416956, 32296183]; CEP72 [HPRD, SPIKE; PMID 16189514, 17145710]; FSD2 [HuRI, IntAct; PMID 25416956, 32296183]; HMBOX1 [HuRI, IntAct; PMID 25416956, 32296183]; KRT38 [HuRI, IntAct; PMID 25416956, 32296183]; KRT40 [HuRI, IntAct; PMID 25416956, 32296183]; KRTAP10-7 [HuRI, IntAct; PMID 25416956, 32296183]; KRTAP10-8 [HuRI, IntAct; PMID 25416956, 32296183]; KRTAP4-12 [HPRD, SPIKE; PMID 16189514, 16713569]; KRTAP5-9 [HuRI, IntAct; PMID 25416956, 32296183]; KXD1 [HuRI, IntAct; PMID 25416956, 32296183]; LZTS2 [HuRI, IntAct; PMID 25416956, 32296183]; MDFI [HPRD, HuRI, IntAct, SPIKE; PMID 16189514, 25416956, 32296183, 16713569]; MID2 [HuRI, IntAct; PMID 25416956, 32296183]; STX11 [HuRI, IntAct; PMID 25416956, 32296183]; TNS2 [HuRI, IntAct; PMID 25416956, 32296183]; TRIM27 [HuRI, IntAct; PMID 21516116, 25416956, 32296183]; TRIM37 [HPRD, IntAct, SPIKE; PMID 16189514, 25416956, 16713569]; TRIM41 [HuRI, IntAct; PMID 25416956, 32296183]; TRIM54 [HuRI, IntAct; PMID 25416956, 32296183]; ZBTB43 [HPRD, HuRI, IntAct, SPIKE; PMID 16189514, 32296183]; ZBTB8A [HuRI, IntAct; PMID 25416956, 32296183]

Intercellular roles and location: intracellular